A drug

## Properties
- Formula: C27H28ClFN2OS
- Exact mass: 482.1595
- Mol weight: 483.04

## Efficacy
- Corticotropin releasing hormone receptor 1 antagonist

## Diseases
- Congenital adrenal hyperplasia

## Targets
- CRHR1

Name of this drug: Crinecerfont (USAN)
KEGG drug D12366
Also called: Crenessity (TN)

## Classification
- Target-based classification of drugs > G Protein-coupled receptors > Secretin receptor family > Corticotropin-releasing hormone > CRHR1
- New drug approvals in the USA [br08319.html] > New molecular entities and new therapeutic biological products
- New drug approvals in the USA, Europe and Japan [br08328.html] > Approval dates by FDA, EMA and PMDA

## Comment
- Treatment of congenital adrenal hyperplasia
- Product: D12366<US>

## Cross-references
- CAS: 752253-39-7
- PubChem: 497620779
